Enzyme: tRNA dimethylallyltransferase
EC 2.5.1.75
Class: Transferases > Transferring alkyl or aryl groups, other than methyl groups > Transferring alkyl or aryl groups, other than methyl groups (only sub-subclass identified to date)
Systematic name: prenyl-diphosphate:adenine37 in tRNA prenyltransferase
Also called: tRNA prenyltransferase; MiaA; transfer ribonucleate isopentenyltransferase (incorrect); Delta2-isopentenyl pyrophosphate:tRNA-Delta2-isopentenyl transferase (incorrect); Delta2-isopentenyl pyrophosphate:transfer ribonucleic acid Delta2-isopentenyltransferase (incorrect); dimethylallyl-diphosphate: tRNA dimethylallyltransferase; dimethylallyl-diphosphate:adenine37 in tRNA dimethylallyltransferase

[Reaction]
prenyl diphosphate + adenosine37 in tRNA = diphosphate + N6-(3-methylbut-2-en-1-yl)-adenosine37 in tRNA

[Reactions in KEGG]
Dimethylallyl diphosphate + tRNA adenine <=> Diphosphate + tRNA containing 6-isopentenyladenosine (R01122)

[Substrates]
prenyl diphosphate; adenosine37 in tRNA

[Products]
diphosphate; N6-(3-methylbut-2-en-1-yl)-adenosine37 in tRNA

[Pathways]
Zeatin biosynthesis (map00908)
Metabolic pathways (map01100)
Biosynthesis of secondary metabolites (map01110)

[Comment]
Formerly known as tRNA isopentenyltransferase, but it is now known that prenyl diphosphate, rather than isopentenyl diphosphate, is the substrate.

[Orthologs]
tRNA dimethylallyltransferase (miaA, TRIT1, K00791): human TRIT1; budding yeast MOD5; Arabidopsis IPT2, IPT9; E. coli miaA

[History]
EC 2.5.1.75 created 1972 as EC 2.5.1.8, transferred 2009 to EC 2.5.1.75

[References]
Leung HC et al. Regulation of substrate recognition by the MiaA tRNA prenyltransferase modification enzyme of Escherichia coli K-12. J Biol Chem 272:13073-83 (1997) PMID:9148919
Soderberg T and Poulter CD. Escherichia coli dimethylallyl diphosphate:tRNA dimethylallyltransferase: essential elements for recognition of tRNA substrates within the anticodon stem-loop. Biochemistry 39:6546-53 (2000) PMID:10828971
Moore JA et al. Escherichia coli dimethylallyl diphosphate:tRNA dimethylallyltransferase: pre-steady-state kinetic studies. Biochim Biophys Acta 1479:166-74 (2000) PMID:11004538
